EC 4.1.1.82, phosphonopyruvate decarboxylase (SABIO-RK enzyme)
Other names: 3-phosphonopyruvate carboxy-lyase (2-phosphonoacetaldehyde-forming); 3-phosphonopyruvate carboxy-lyase
Class: Lyases > Carbon-carbon lyases > carboxy-lyases

Reactions measured:
- Pyruvate <-> CO2 + Acetaldehyde
- 3-Phosphonopyruvate <-> CO2 + 2-Phosphonoacetaldehyde